A KEGG ortholog group

Pathways
  Spliceosome (map03040)

Diseases
  Verheij syndrome (H01800)

Functional classification
  KEGG Orthology (KO) > Brite Hierarchies > Protein families: genetic information processing > Spliceosome
  Spliceosome > Complex A > U2 snRNP components > U2 related factors
  Spliceosome > Complex B > U2 snRNP components > U2 related factors

Name of this ortholog: poly(U)-binding-splicing factor PUF60
KEGG ortholog K12838
Symbol: PUF60

Genes in model organisms
  Homo sapiens (human): PUF60
  Mus musculus (house mouse): Puf60
  Drosophila melanogaster (fruit fly): hfp
  Caenorhabditis elegans (nematode): rnp-6
  Rattus norvegicus (rat): Puf60
  Danio rerio (zebrafish): puf60b, puf60a

References
  Hastings ML et al. Control of pre-mRNA splicing by the general splicing factors PUF60 and U2AF(65). PLoS One 2:e538 (2007) doi:10.1371/journal.pone.0000538
